A compound

[Properties]
* Formula: C20H27N3O3
* Exact mass: 357.2052
* Mol weight: 357.45

[Classification]
* Phytochemical compounds > Alkaloids > Alkaloids derived from lysine > Quinolizidine alkaloids

The compound described above: Calpurnine
KEGG compound C10757
Also called: Hoe 933

[Cross-references]
* CAS: 6874-80-2
* PubChem: 12940
* KNApSAcK: C00002214
* NIKKAJI: J35.423F
